# 2-methylene-furan-3-one reductase
KEGG ortholog K18980
Symbol: EO, FaQR
EC: 1.3.1.105

Functional classification:
* KEGG Orthology (KO) > Not Included in Pathway or Brite > Unclassified: metabolism > Enzymes with EC numbers
* Enzymes > 1. Oxidoreductases > 1.3  Acting on the CH-CH group of donors > 1.3.1  With NAD+ or NADP+ as acceptor > 1.3.1.105  2-methylene-furan-3-one reductase

Genes in model organisms:
* Arabidopsis thaliana (thale cress): AOR
* Oryza sativa japonica (Japanese rice): 4345439

References:
* Raab T et al. FaQR, required for the biosynthesis of the strawberry flavor compound 4-hydroxy-2,5-dimethyl-3(2H)-furanone, encodes an enone oxidoreductase. Plant Cell 18:1023-37 (2006) doi:10.1105/tpc.105.039784
